Neuronal nicotinic acetylcholine receptor complex, 3xalpha4-2xbeta2
Organism: Gallus gallus
Complex Portal accession: CPX-172
Also called: ionotropic acetylcholine receptor complex; neuronal acetylcholine receptor; alpha4-beta2; neuronal nicotinic acetylcholine-gated ion channel complex; neuronal nicotinic cholinergic receptor complex, alpha4-beta2; neuronal nicotinic acetylcholine-gated receptor-channel complex; neuronal nicotinic acetylcholine-gated cation channel complex; neuronal nicotinic acetylcholine-gated receptor complex
Assembly: Heteropentamer

A ligand-gated ion channel receptor complex that is sensitive to endogenous achetylcholine and exogenous nicotinic agents. Ligand binding causes a conformational change of the receptor resulting in the formation of a pore that is permeable to Na+ and/or Ca2+ (inward) and K+ (outward) thereby depolarising the neuron. Mediates fast, short-lived, mainly pre-synaptic transmission of neurotransmitters. Major receptor in Central Nervous System and predominantly found in cerebellum, cortex, forebrain, hippocampus, mesencephalon, striatum, superior colliculus and thalamus. Up-regulated by pro-inflammatory cytokines, for example TNF-alpha.

Properties: The alpha4-beta2 complex is found with stoichiometry of 2:3 (CPX-173) and 3:2; the 2:3-type is the receptor that is most sensitive to nicotine exposure and desensitisation. Upon chronic exposure it takes over from the 3:2-type. The 3:2-type is the acetylcholine receptor most permeable to Ca2+. The alpha subunit always supplies the ‘plus’-side of the ligand binding interface and determines ligand affinity whilst any subunit can supply the ‘minus’-binding side which determines ligand selectivity. At least two ligand binding sides are present. Each subunit has four transmembrane domains and the transmembrane domains line the channel, influencing channel conductance and ion selectivity. Signal sequences guide cotranslational assembly in the ER membrane. Palmitoylation of cysteine residues during assembly influences cell-specific expression on the plasma membrane. N-linked, NH2-terminal glycosylation is required for insertion into the plasma membrane. Phosphorylation of the cytoplasmic loop regulates assembly, expression and function. MW ~290 kD for pentamer.

Gene Ontology: nicotinic acetylcholine-gated receptor-channel complex (GO:0005892); acetylcholine-gated cation channel activity (GO:0022848); membrane depolarization (GO:0051899); acetylcholine binding (GO:0042166)

Components:
- CHRNA4 processed chain (Neuronal acetylcholine receptor subunit alpha-4, UniProt P09482-PRO_0000000355), 3 copies
- CHRNB2 processed chain (Neuronal acetylcholine receptor subunit beta-2, UniProt P09484-PRO_0000000382), 2 copies

Ligands: acetylcholine (CHEBI:15355); nicotine (CHEBI:18723)
Evidence: physical interaction evidence used in manual assertion (ECO:0000353); intact:EBI-10766454
References: PMID 15470079, PMID 25869137, PMID 19126755, PMID 10353988, PMID 19481063, PMID 25460185